2,4,5-Trihydroxytoluene
KEGG compound C18317

Properties:
* Formula: C7H8O3
* Exact mass: 140.0473
* Mol weight: 140.14

Reactions:
* 2-Hydroxy-5-methylquinone + NADH + H+ <=> 2,4,5-Trihydroxytoluene + NAD+ (R09236, EC 1.1.1.-)
* 2,4,5-Trihydroxytoluene + Oxygen <=> cis,cis-2,4-Dihydroxy-5-methyl-6-oxo-2,4-hexadienoate (R09237, EC 1.13.11.-)

Pathways:
* Nitrotoluene degradation (map00633)
* Microbial metabolism in diverse environments (map01120)

Cross-references:
* CAS: 1124-09-0
* PubChem: 103061499
* ChEBI: 81668
